Organism: Homo sapiens

Causal relations, from stimulus to outcome:
- IDH1 (Isocitrate dehydrogenase [NADP] cytoplasmic) up-regulates the quantity of 2-oxoglutarate(2-) (small molecule) by chemical modification.
  Evidence (PMID 29090344; Homo sapiens): Two of the most commonly mutated genes in AML encode for two isoforms of isocitrate dehydrogenase (IDH), IDH1 and IDH2. IDH1 and IDH2 are two isoforms of isocitrate dehydrogenase that perform crucial roles in cellular metabolism. Somatic mutations in either of these two genes impart a neomorphic enzymatic activity upon the encoded enzymes resulting in the ability to convert α-ketoglutarate (αKG) into the oncometabolite R2-hydroxyglutarate (R2-HG), which can competitively inhibit multiple αKG-dependent dioxygenases.
- IDH2 (Isocitrate dehydrogenase [NADP], mitochondrial) up-regulates the quantity of 2-oxoglutarate(2-) (small molecule) by chemical modification.
  Evidence (PMID 29090344; Homo sapiens): Two of the most commonly mutated genes in AML encode for two isoforms of isocitrate dehydrogenase (IDH), IDH1 and IDH2. IDH1 and IDH2 are two isoforms of isocitrate dehydrogenase that perform crucial roles in cellular metabolism. Somatic mutations in either of these two genes impart a neomorphic enzymatic activity upon the encoded enzymes resulting in the ability to convert α-ketoglutarate (αKG) into the oncometabolite R2-hydroxyglutarate (R2-HG), which can competitively inhibit multiple αKG-dependent dioxygenases.
- 2-oxoglutarate(2-) (small molecule) up-regulates the activity of TET2 by binding.
  Evidence (PMID 25699704; Homo sapiens): A second group of AML patients (15%–33% of all cases) harbor mutations in either the isocitrate dehydrogenase (IDH) 1 or 2 gene (Shih et al., 2012). These enzymes produce α-ketoglutarate (α-KG), which is required for TET activity.
- TET2 (Methylcytosine dioxygenase TET2) up-regulates the activity of WT1 [nuclear factor] by binding.
  Evidence (PMID 25601757; Homo sapiens, KG-1 cell, HL-60 cell): In this study, we demonstrate that WT1 binds directly to TET2 and recruits TET2 to specific genomic sites to regulate the expression of WT1 target genes.
- WT1 (Wilms tumor protein) [nuclear factor] down-regulates Proliferation (phenotype) (indirect).
  Evidence (PMID 25601757; Homo sapiens, HL-60 cell): Cell proliferation was stimulated by the knockdown of either TET2 or WT1 gene in KG-1 cells, but not additively by the co-depletion of both genes. Collectively, these results suggest that TET2 and WT1 function in the same pathway to inhibit leukemia cell proliferation and colony formation.

Genes: IDH1, IDH2, TET2, WT1

Pathway: AML-IDH/TET
SIGNOR pathway: SIGNOR-AML-IDH-TET